ethyl methylphosphonic acid
Bos taurus, Comparative Toxicogenomics Database, MeSH C108318

Effects on cell and tissue processes:
- ethyl methylphosphonic acid analog results in decreased cholinesterase activity, in Brain (PMID 27387540)
- Oximes inhibits the reaction [ethyl methylphosphonic acid analog results in decreased cholinesterase activity], in Brain (PMID 27387540)
